Organism: Mus musculus

Receptors in cell-cell communication lists:
1. [this ligand]: listed by CellChatDB v2, ConnectomeDB2025; PCDH signalling; cell-cell contact; PMID 35253643, 32694982, 25171406
2. Pcdha4 (Protocadherin alpha-4): listed by NicheNet v1; predicted

Ligand: Pcdhb17